Ortholog: heterodisulfide reductase subunit E
KEGG ortholog K08265
Symbol: hdrE
EC: 1.8.98.1

[Reactions catalysed]
  Coenzyme M 7-mercaptoheptanoylthreonine-phosphate heterodisulfide + Dihydromethanophenazine <=> Coenzyme B + Coenzyme M + Methanophenazine (R04540)

[Pathways]
  Methane metabolism (map00680)
  Metabolic pathways (map01100)
  Microbial metabolism in diverse environments (map01120)
  Carbon metabolism (map01200)

[Modules]
  Methanogenesis, methanol => methane (M00356)
  Methanogenesis, acetate => methane (M00357)
  Methanogenesis, methylamine/dimethylamine/trimethylamine => methane (M00563)
  Methanogenesis, CO2 => methane (M00567)

[Functional classification]
  Enzymes > 1. Oxidoreductases > 1.8  Acting on a sulfur group of donors > 1.8.98  With other, known, physiological acceptors > 1.8.98.1  dihydromethanophenazine:CoB-CoM heterodisulfide reductase

[Cross-references]
  COG: COG1150
  GO: 0051912

[References]
  Mander GJ et al. Two distinct heterodisulfide reductase-like enzymes in the sulfate-reducing archaeon Archaeoglobus profundus. Eur J Biochem 271:1106-16 (2004) doi:10.1111/j.1432-1033.2004.04013.x
  Kunkel A et al. Heterodisulfide reductase from methanol-grown cells of Methanosarcina barkeri is not a flavoenzyme. Eur J Biochem 244:226-34 (1997) PMID:9063468
